myo-inositol biosynthesis

Organism: Saccharomyces cerevisiae S288C
Source: YeastPathways SGD 22.5

Reactions in order:
1. D-glucopyranose 6-phosphate => 1D-myo-inositol 3-monophosphate (EC 5.5.1.4; MYO-INOSITOL-1-PHOSPHATE-SYNTHASE-RXN)
   enzyme: L-myo-inositol-1-phosphate synthase, encoded by INO1 (YJL153C); evidence: experimental, PMID 7016881
2. H2O + 1D-myo-inositol 3-monophosphate => phosphate + myo-inositol (EC 3.1.3.25; MYO-INOSITOL-1OR-4-MONOPHOSPHATASE-RXN)
   enzyme: inositol monophosphate, encoded by INM2 (YDR287W); evidence: PMID 10096091, 10844654
   enzyme: 1D-myo-inositol 3-monophosphate phosphatase, encoded by INM1 (YHR046C); evidence: PMID 10096091, 10844654

Genes (3): INO1, INM2, INM1

Identifier: PWY-2301
Pathway class: Cyclitol Biosynthesis
Linked pathways: myo-inositol -> phosphatidylinositol biosynthesis
References: PMID 2642902, 10096091, 10844654
